Candidate Homo sapiens genes, from OCR of the figure and alias matching: LDHA, GAPDH, HK2, PGK1, PHGDH, PFKL, ENO1, PKM, PDK1, PSPH, SHMT2, MTHFD2, MTHFD1L, HEY1, PINK1, COXFA4L2, MXI1
Candidate Mus musculus genes, from OCR of the figure and alias matching: Ldha, Gapdh, Hk2, tp, Pgk1, Phgdh, Pfkl, Eno1, Pkm, Pdk1, Psph, Shmt2, Mthfd2, Mthfd1l, Hey1, Pink1, Coxfa4l2, Mxi1, Myc

Caption: Hypoxia-inducible factors (HIFs) divert metabolites from tricarboxylic acid cycle (TCA) cycle to glycolysis under hypoxia. (a) Under normoxia, glucose is converted to pyruvate during glycolysis. Pyruvate is then converted to acetyl coenzyme A (acetyl-CoA), which fuels the TCA cycle for maximum adenosine triphosphate (ATP) production with ample oxygen (O2) supply. (b) Under hypoxia, metabolism is switched from oxidative to glycolytic metabolism by HIF-dependent upregulation of pyruvate dehydrogenase kinase 1 (PDK1) and (lactate dehydrogenase A) LDHA. Lactate export is promoted to prevent excessive intracellular lactate accumulation, which may lead to cytoplasmic acidification. Serine synthesis pathway (SSP) and its downstream folate cycle are activated. Folate cycle produces a major antioxidant, nicotinamide adenine dinucleotide phosphate (NADPH), to counteract oxidative stress under hypoxia. Mitochondrial activity and biogenesis are suppressed to reduce mitochondrial reactive oxygen species (ROS) production. Genes or pathways highlighted in red: upregulated by HIFs. Genes or pathways highlighted in blue: downregulated by HIFs.
Paper: Hypoxia, Metabolic Reprogramming, and Drug Resistance in Liver Cancer. Macus Hao-Ran Bao, et al. Cells. 2021 Jul;10(7):1715. PMC8304710, F2
Pathway figure: Hypoxia, Metabolic Reprogramming, and Drug Resistance in Liver Cancer
